Organism: Pseudomonas paraeruginosa (strain DSM 24068 / PA7) (Pseudomonas aeruginosa (strain PA7))

Member: Phosphatidylglycerol--prolipoprotein diacylglyceryl transferase, gene lgt (PSPA7_0434), UniProt A6UYE4, EC 2.5.1.145
  L-cysteinyl-[prolipoprotein] + a 1,2-diacyl-sn-glycero-3-phospho-(1'-sn-glycerol) = an S-1,2-diacyl-sn-glyceryl-L-cysteinyl-[prolipoprotein] + sn-glycerol 1-phosphate + H(+) [RHEA:56712]
  Location: Cell inner membrane; Multi-pass membrane protein
  Function: Catalyzes the transfer of the diacylglyceryl group from phosphatidylglycerol to the sulfhydryl group of the N-terminal cysteine of a prolipoprotein, the first step in the formation of mature lipoproteins.
  Evidence for the pathway: by sequence model

Pathway: lipoprotein biosynthesis (diacylglyceryl transfer) (protein modification) in Pseudomonas paraeruginosa (strain DSM 24068 / PA7) (Pseudomonas aeruginosa (strain PA7)).
